Pathway figure: NmR levels positively correlate with the PHO pathway activities
Paper: Phosphate-responsive Signaling Pathway Is a Novel Component of NAD+ Metabolism in Saccharomyces cerevisiae. Shu-Ping Lu, et al. J Biol Chem. 2011 Apr 22;286(16):14271-14281. PMC3077628, FIGURE 1
Candidate Homo sapiens genes, from OCR of the figure and alias matching: CPSF4, SLC17A1, IGSF9, NMRK1

Caption: NmR levels positively correlate with the PHO pathway activities. A, the model of NAD+ biosynthesis pathways in the yeast Saccharomyces cerevisiae consists of a de novo synthesis from tryptophan and the salvage of various NAD+ precursors. In vertebrates including mammals, the involvement of Nam deamidase Pnc1 in Nam salvage is absent. Instead, the utilization of Nam is achieved by the addition of phosphoribose to make NMN, which is mediated by the Nam phosphoribosyl transferase (). NaR, nicotinic acid riboside. NaAD, deamido NAD+. Abbreviations of protein names are shown in parentheses. B, the PHO responsive signaling pathway is shown. The PHO signaling is normally repressed by a cyclin-cyclin-dependent kinase complex (Pho80-Pho85), which phosphorylates and inactivates the transcription factor Pho4. When phosphate is limiting, Pho81 (a cyclin-dependent kinase inhibitor) inhibits the Pho80-Pho85 complex, thereby derepressing PHO-responsive genes. The regulation of Pho80-Pho85 is distinct from typical cyclin-dependent kinase regulation; the cyclin-dependent kinase inhibitor Pho81 is constitutively associated with Pho80-Pho85, and inositol heptakisphosphate (IP7) is required for Pho80-Pho85 inactivation. Pho84/89, high affinity Pi transporters; Pho90/91/87, low affinity Pi transporters; Pho5 and Pho8, repressible phosphatases. C, mutants with increased PHO activity release more NmR, whereas mutants with decreased PHO activity release less NmR compared with WT. The upper two panels show NmR release of mutants defective in high affinity phosphate transporters (first panel) or in low affinity phosphate transporters (second panel) determined by cross-feeding assay. The lower two panels show NmR release of mutants defective in the regulatory factors. Results show growth of the NAD+ auxotrophic npt1Δqpt1Δ recipient cells (plated on YPD at a density of ∼9000 cells/cm2) supported by feeder cells (the PHO mutants, ∼2 × 104 cells spotted directly onto the recipient lawn). Cells were grown at 30 °C for 2 days. D, the correlation between the growth (A600) of the NAD+ auxotrophic npt1Δqpt1Δpho5Δ reporter cells and the level of supplemented NmR (nmol) in 8 ml of culture is shown. E, intracellular NmR levels also correlate with the PHO pathway activities. The levels of intracellular NmR are determined by supplementing reporter cells with cell extracts prepared from the strains of interest (cross-feeding bioassay, “Experimental Procedures”). Results of one representative set of three independent experiments are shown. The error bars denote S.D. The p values are calculated using Student's t test (***, p < 0.005).
